Organism: Xylella fastidiosa (strain M12)

Member: 7-cyano-7-deazaguanine synthase, gene queC (Xfasm12_1107), UniProt B0U2I4, EC 6.3.4.20
  7-carboxy-7-carbaguanine + NH4(+) + 2 ATP => 7-cyano-7-carbaguanine + 2 AMP + 2 diphosphate + 2 H(+) [RHEA:27982]
  7-carboxy-7-carbaguanine + ATP + H(+) => 7-carboxyadenylyl-7-carbaguanine + diphosphate [RHEA:85175]
  7-carboxyadenylyl-7-carbaguanine + NH4(+) => 7-amido-7-carbaguanine + AMP + 2 H(+) [RHEA:85179]
  7-amido-7-carbaguanine + ATP => 7-iminomethyladenylyl-7-carbaguanine + diphosphate [RHEA:85183]
  7-iminomethyladenylyl-7-carbaguanine => 7-cyano-7-carbaguanine + AMP + H(+) [RHEA:85187]
  Cofactors: Zn(2+)
  Evidence for the pathway: by sequence model

Pathway: 7-cyano-7-deazaguanine biosynthesis (purine metabolism) in Xylella fastidiosa (strain M12).
